Relations of Homo sapiens MYL1 in Comparative Toxicogenomics Database, through Pathway Commons
Pathway Commons computed the links between genes from records about chemicals. Many just mean that two genes share a chemical or a treatment in the cited papers.

MYL1 has its state changed by PRKD1 [PMID 37963515].
MYL1 is affected by (R)-noradrenaline [PMID 37963515]; CGP 52608 [PMID 28238834]; N-methyl-4-phenylpyridinium [PMID 24810058]; Tanshinone I [PMID 15849732]; aflatoxin B1 [PMID 27153756]; benzo[a]pyrene [PMID 27901495]; clozapine [PMID 34122009]; deguelin [PMID 33512557]; ivermectin [PMID 32959892]; methylmercury chloride [PMID 34089799]; permethrin [PMID 37047231]; scoparone [PMID 37449671]; triclosan [PMID 30510588].
MYL1 is in a complex with RORA.